# (2E)-3-(4-Hydroxyphenyl)-2-isocyanoprop-2-enoate
KEGG compound C21891

[Properties]
* Formula: C10H7NO3
* Exact mass: 189.0426
* Mol weight: 189.17

[Reactions]
* (2S)-3-(4-Hydroxyphenyl)-2-isocyanopropanoate + 2-Oxoglutarate + Oxygen <=> (2E)-3-(4-Hydroxyphenyl)-2-isocyanoprop-2-enoate + Succinate + CO2 + H2O (R12081, EC 1.14.20.9)
* (2E)-3-(4-Hydroxyphenyl)-2-isocyanoprop-2-enoate <=> Paerucumarin (R12884)

[Pathways]
* Biosynthesis of various other secondary metabolites (map00997)
* Biosynthesis of secondary metabolites (map01110)

[Modules]
* Paerucumarin biosynthesis, tyrosine => paerucumarin (M01068)
